An enzyme

Reaction
* (-)-matairesinol + [reduced NADPH---hemoprotein reductase] + O2 = (-)-pluviatolide + [oxidized NADPH---hemoprotein reductase] + 2 H2O

Reactions in KEGG
* Matairesinol + [Reduced NADPH---hemoprotein reductase] + Oxygen <=> Pluviatolide + [Oxidized NADPH---hemoprotein reductase] + 2 H2O (R11222)

Substrates
* (-)-matairesinol; [reduced NADPH---hemoprotein reductase]; O2

Products
* (-)-pluviatolide; [oxidized NADPH---hemoprotein reductase]; H2O

Pathways
* Biosynthesis of various plant secondary metabolites (map00999)
* Metabolic pathways (map01100)
* Biosynthesis of secondary metabolites (map01110)

The enzyme described above: (-)-pluviatolide synthase
EC 1.14.19.72
Class: Oxidoreductases > Acting on paired donors, with incorporation or reduction of molecular oxygen > With oxidation of a pair of donors resulting in the reduction of O2 to two molecules of water
Systematic name: (-)-matairesinol,[reduced NADPH---hemoprotein reductase]:oxygen oxidoreductase (methylenedioxy-bridge-forming)
Also called: CYP719A23 (gene name)

Comment
* A cytochrome P-450 (heme-thiolate) protein. The enzyme from the plants Sinopodophyllum hexandrum and Podophyllum peltatum catalyses the formation of a methylenedioxy-bridge. It is involved in the biosynthesis of podophyllotoxin, a non-alkaloid toxin lignan whose derivatives are important anticancer drugs.

Orthologs
* (-)-pluviatolide synthase (CYP719A23_24, K21207)

History
* EC 1.14.19.72 created 2016 as EC 1.14.21.11, transferred 2018 to EC 1.14.19.72

References
* Marques JV et al. Next generation sequencing in predicting gene function in podophyllotoxin biosynthesis. J Biol Chem 288:466-79 (2013) PMID:23161544
